SynGO synapse annotation of Actn2
Organism: Rattus norvegicus
Type: Gene Ontology causal activity model
Rationale: 28/6/2017 Pim - ACTN2 is localized in membrane and cytosolic synape preparations (Fig.2). - ACTN2 is localized to exc. synapses as shown by co-localization with Glur1 - ACTN2 is mainly located at PSD (membrane and cytoplasmic part) and on microfilaments (a.k.a actin) (Fig.6). - ACTN2 is colocalizing at the inner face of the PSD membrane with the NR1 subunit (Fig.7).. Experimental description: M&M and results section Immunoblots of rat brain membranes Male Sprague Dawley rats were used for EM Crude synaptosomal membrane fraction from rat cortex

Annotated activities:
1. activity of Actn2 [cell fractionation, electron microscopy, immunodetection assay, qualitative western immunoblotting: PMID 9454847]
   occurs in: postsynaptic density membrane (part of glutamatergic synapse (part of hippocampal formation)) [PMID 9454847]

Gene products: Actn2